Reaction: NADH (MNXM10) + H(+) (MNXM1) + 3-sulfopyruvate (MNXM594) = (2R)-3-sulfolactate (MNXM530) + NAD(+) (MNXM8)
Mass and charge balanced.
Compounds:
- NADH (MNXM10; chebi:57945), C21H27N7O14P2, charge -2, SMILES NC(=O)C1=CN([C@@H]2O[C@H](COP(=O)([O-])OP(=O)([O-])OC[C@H]3O[C@@H](N4C=NC5=C4N=CN=C5N)[C@H](O)[C@@H]3O)[C@@H](O)[C@H]2O)C=CC1
- H(+) (MNXM1; mnx:PROTON), H, charge 1, SMILES [H+]
- 3-sulfopyruvate (MNXM594; chebi:57940), C3H2O6S, charge -2, SMILES O=C([O-])C(=O)CS(=O)(=O)[O-]
- (2R)-3-sulfolactate (MNXM530; chebi:58738), C3H4O6S, charge -2, SMILES O=C([O-])[C@@H](O)CS(=O)(=O)[O-]
- NAD(+) (MNXM8; chebi:57540), C21H26N7O14P2, charge -1, SMILES NC(=O)C1=CC=C[N+]([C@@H]2O[C@H](COP(=O)([O-])OP(=O)([O-])OC[C@H]3O[C@@H](N4C=NC5=C4N=CN=C5N)[C@H](O)[C@@H]3O)[C@@H](O)[C@H]2O)=C1

The same reaction in each source database:
- KEGG: (2R)-3-Sulfolactate + NAD+ <=> 3-Sulfopyruvate + NADH + H+
- MetaCyc: (2R)-3-sulfolactate + NAD+ <=> H+ + 3-sulfopyruvate + NADH
- Rhea: (2R)-3-sulfolactate + NAD(+) = 3-sulfopyruvate + NADH + H(+)
- ModelSEED: NAD + (2R)-3-Sulfolactate = NADH + H+ + 3-Sulfopyruvate
- VMH: Nicotinamide adenine dinucleotide + (2R)-3-Sulfolactate => h + Nicotinamide adenine dinucleotide - reduced + 3-Sulfopyruvate

Names: (2R)-3-sulfolactate:NAD+ oxidoreductase; (2R)-3-sulfolactate dehydrogenase (NAD+); (R)-2-hydroxyacid:NAD+ oxidoreductase; L-sulfolactate dehydrogenase (NAD+); L-sulfolactate dehydrogenase (NAD+) (irreversible other direction); R07136; D-2-hydroxyacid dehydrogenase (NADP(+)); L-2-hydroxycarboxylate dehydrogenase (NAD(+)); (S)-malate dehydrogenase (NAD(+), oxaloacetate-forming)
EC numbers: 1.1.1.272 (D-2-hydroxyacid dehydrogenase (NADP(+))); 1.1.1.337 (L-2-hydroxycarboxylate dehydrogenase (NAD(+))); 1.1.1.37 ((S)-malate dehydrogenase (NAD(+), oxaloacetate-forming))
Source identifiers: KEGG R07136, MetaCyc R230-RXN, Rhea 15533, ModelSEED rxn04934, VMH SLAC_NAD_OX
MetaNetX MNXR110837
